Model of the eukaryotic translation elongation pathway
The Elongation, Termination, and Recycling Phases of Translation in Eukaryotes. Thomas E. Dever, et al. Cold Spring Harb Perspect Biol. 2012 Jul;4(7):a013706. PMC3385960, F1

Model of the eukaryotic translation elongation pathway. In this model the large ribosomal subunit is drawn transparent to visualize tRNAs, factors, and mRNA binding to the decoding center at the interface between the large and small subunits and tRNAs interacting with the peptidyl transferase center in the large subunit. Starting at the top, an eEF1A·GTP·aminoacyl-tRNA ternary complex binds the aminoacyl-tRNA to the 80S ribosome with the anticodon loop of the tRNA in contact with the mRNA in the A site of the small subunit. Following release of eEF1A·GDP, the aminoacyl-tRNA is accommodated into the A site, and the eEF1A·GDP is recycled to eEF1A·GTP by the exchange factor eEF1B. Peptide bond formation is accompanied by transition of the A- and P-site tRNAs into hybrid states with the acceptors ends of the tRNAs moving to the P and E sites, respectively. Binding of eEF2·GTP promotes translocation of the tRNAs into the canonical P and E sites, and is followed by release of eEF2·GDP, which unlike eEF1A does not require an exchange factor. The ribosome is now ready for the next cycle of elongation with release of the deacylated tRNA from the E site and binding of the appropriate eEF1A·GTP·aminoacyl-tRNA to the A site. Throughout, GTP is depicted as a green ball and GDP as a red ball; also, the positions of the mRNA, tRNAs, and factors are drawn for clarity and are not meant to specify their exact places on the ribosome.
